# MPI deficiency
KEGG variant 4351v1, Homo sapiens
Type: Loss of function
Gene: MPI  mannose-6-phosphate isomerase isoform 1

Variations
mutations; OmimVar: 154550

Networks
N-Glycan biosynthesis (nt06015)

Diseases
Congenital disorders of glycosylation type I (H00118)

References
Sharma V et al. Mannose supplements induce embryonic lethality and blindness in phosphomannose isomerase hypomorphic mice. FASEB J 28:1854-69 (2014) doi:10.1096/fj.13-245514
